MNXR179614: RXNQT-4147

Reaction: biphenyl-2-ol (MNXM2216) = 2-carboxy-D-arabinitol (MNXM735142) + 2 phosphate (MNXM9)
Not balanced or not checked.
Compounds:
- biphenyl-2-ol (MNXM2216; chebi:17043), C12H10O, charge 0, SMILES OC1=C(C2=CC=CC=C2)C=CC=C1
- 2-carboxy-D-arabinitol (MNXM735142; chebi:58008), C6H11O7, charge -1, SMILES O=C([O-])[C@@](O)(CO)[C@H](O)[C@H](O)CO
- phosphate (MNXM9; chebi:43474), HO4P, charge -2, SMILES [H]OP(=O)([O-])[O-]

The same reaction in each source database:
- ModelSEED rxn31056 (RXNQT-4147; reac_1266): 2-Biphenylol = 2 Phosphate + 2-Carboxy-D-arabinitol
